Drug: Ledaborbactam etzadroxil (USAN/INN)
KEGG drug D12472

## Properties
* Formula: C19H26BNO7
* Exact mass: 391.1802
* Mol weight: 391.22

## Efficacy
* Antibacterial, beta-Lactamase inhibitor

## Targets
* beta-lactamases

## Class
* Antibacterial
* DG01479  beta-Lactamase inhibitor

## Classification
* Drug groups > Antibacterial > DG01479  beta-Lactamase inhibitor > DG03246  Ledaborbactam

## Comment
* Treatment of infections
* Chemical structure group: DG03246

## Cross-references
* CAS: 1842399-68-1
* PubChem: 497620885
